ACL injury management: a comprehensive review of novel biotherapeutics
ACL injury management: a comprehensive review of novel biotherapeutics. Xuezhi Yu, et al. Front Bioeng Biotechnol. 2024;12(NA). PMC11620901, F4

Growth factors signaling pathway in the treatment of ACL injury

Possible Homo sapiens genes, matched automatically to the figure's text: EGF, SMAD2, SMAD3, RHOA, TSC2, SMAD4, PAK1, PAK2
